LAG3 (lymphocyte-activation gene 3)
Signalling relations curated in SPIKE. Organism: Homo sapiens.

Interacts with: CPAP (IP) [PMID 16713569]